Sequence of events that leads to progression toward HIV associated Neurocognitive Disorders (HAND) during cocaine abuse, cocaine + HIV infection and HIV infection alone
Interactive effects of cocaine on HIV infection: implication in HIV-associated neurocognitive disorder and neuroAIDS. Santosh Dahal, et al. Front Microbiol. 2015;6:931. PMC4562305, F2

The sequence of events that leads to progression toward HIV associated Neurocognitive Disorders (HAND) during cocaine abuse, cocaine + HIV infection and HIV infection alone. Drug abuse (Cocaine) leads to the formation of platelet monocyte complexes (PMCs) which crosses transendothelial barrier and cause neuroinflammation, which possibly results in HAND. Along with the PMCs formation, cocaine also induces neuronal apoptosis by triggering viral products such as Tat and gp120, and potentiates astrocyte toxicity after activation by HIV gp120. gp120 is necessary for the viral infectivity, enhances neurotoxicity via inducible nitric oxide synthesis, and causes cellular oxidative stress which increasingly affects the CNS. It also alters the host glutamate pathway signaling, which interacts with cellular receptor, directing secretion of cytokines and finally affecting the neurons. Cocaine along with gp120 synergistically increases neuronal toxicity by the increase in the activity of caspase-3, increase in reactive oxygen species and loss of mitochondrial potential. Cocaine and gp120 are capable of eliciting signaling transduction pathways in neurons, involving mitochondrial membrane potential loss, oxidative stress, activation of JNK, p38, and ERK/MAPK pathways, and results in downstream activation of NF-κB that leads to HAND.
